LINC00473 (Homo sapiens): relations recorded in Comparative Toxicogenomics Database

LINC00473 is affected by Arsenic [PMID 25304211]; Securinine [PMID 32662633]; aflatoxin B1 [PMID 27153756]; benzo[a]pyrene diol epoxide I [PMID 19150397]; bisphenol A [PMID 25047013, 27685785, 31601247, 32387340]; cisplatin [PMID 27392435]; dexamethasone [PMID 25047013]; permethrin [PMID 37047231]; propofol [PMID 35238236]; rotenone [PMID 29955902]; torcetrapib [PMID 23228038].